Reaction catalysed:
- dimethylallyl diphosphate + H2O = dimethylallyl phosphate + phosphate + H(+)
- isopentenyl diphosphate + H2O = isopentenyl phosphate + phosphate + H(+)
Rhea reactions: isopentenyl diphosphate + H2O = isopentenyl phosphate + phosphate + H(+) (RHEA:70503); dimethylallyl diphosphate + H2O = dimethylallyl phosphate + phosphate + H(+) (RHEA:70507)
Cofactors recorded on its proteins: Mg(2+) (7), Mn(2+) (6)
Pathways recorded on its proteins:
- Isoprenoid biosynthesis (1)

Swiss-Prot proteins (7 in 5 organisms):
- Danio rerio (Zebrafish) (Brachydanio rerio): nudt18 (Q568Q0)
- Homo sapiens (Human): NUDT15 (Q9NV35), NUDT18 (Q6ZVK8)
- Methanosarcina mazei (strain ATCC BAA-159 / DSM 3647 / Goe1 / Go1 / JCM 11833 / OCM 88) (Methanosarcina frisia): MM_2582 (Q8PTX6)
- Mus musculus (Mouse): Nudt15 (Q8BG93), Nudt18 (Q3U2V3)
- Rattus norvegicus (Rat): Nudt18 (Q641Y7)

This is EC 3.6.1.76, prenyl-diphosphate phosphatase.
Class: Hydrolases (EC 3.-.-.-) > Acting on acid anhydrides (EC 3.6.-.-) > In phosphorus-containing anhydrides (EC 3.6.1.-)
Comments:
- The enzyme, characterized from the methanogenic archaeon Methanosarcina mazei, belongs to the Nudix hydrolase family (a superfamily of hydrolytic enzymes capable of cleaving nucleoside diphosphates linked to a moiety).
- Its main purpose is to provide the substrate for EC 2.5.1.129.
